Ubiquinone biosynthesis in Burkholderia vietnamiensis (strain G4 / LMG 22486) (Burkholderia cepacia (strain R1808))

Class: Cofactor biosynthesis

Member: 3-demethoxyubiquinol 3-hydroxylase, gene coq7 (Bcep1808_0525), UniProt A4JB84, EC 1.14.99.60
  a 5-methoxy-2-methyl-3-(all-trans-polyprenyl)benzene-1,4-diol + AH2 + O2 = a 3-demethylubiquinol + A + H2O [RHEA:50908]
  Cofactors: Fe cation
  Location: Cell membrane; Peripheral membrane protein
  Function: Catalyzes the hydroxylation of 2-nonaprenyl-3-methyl-6-methoxy-1,4-benzoquinol during ubiquinone biosynthesis.
  Evidence for the pathway: by sequence model
Member: 4-hydroxybenzoate octaprenyltransferase, gene ubiA (Bcep1808_0690), UniProt A4JBP9, EC 2.5.1.39
  all-trans-octaprenyl diphosphate + 4-hydroxybenzoate = 4-hydroxy-3-(all-trans-octaprenyl)benzoate + diphosphate [RHEA:27782]
  Cofactors: Mg(2+)
  Location: Cell inner membrane; Multi-pass membrane protein
  Function: Catalyzes the prenylation of para-hydroxybenzoate (PHB) with an all-trans polyprenyl group. Mediates the second step in the final reaction sequence of ubiquinone-8 (UQ-8) biosynthesis, which is the condensation of the polyisoprenoid side chain with PHB, generating the first membrane-bound Q intermediate 3-octaprenyl-4-hydroxybenzoate.
  Evidence for the pathway: by sequence model
Member: Ubiquinone/menaquinone biosynthesis C-methyltransferase UbiE, gene ubiE (Bcep1808_2838), UniProt A4JHS6, EC 2.1.1.163, 2.1.1.201
  a 2-demethylmenaquinol + S-adenosyl-L-methionine = a menaquinol + S-adenosyl-L-homocysteine + H(+) [RHEA:42640]
  a 2-methoxy-6-(all-trans-polyprenyl)benzene-1,4-diol + S-adenosyl-L-methionine = a 5-methoxy-2-methyl-3-(all-trans-polyprenyl)benzene-1,4-diol + S-adenosyl-L-homocysteine + H(+) [RHEA:28286]
  Function: Methyltransferase required for the conversion of demethylmenaquinol (DMKH2) to menaquinol (MKH2) and the conversion of 2-polyprenyl-6-methoxy-1,4-benzoquinol (DDMQH2) to 2-polyprenyl-3-methyl-6-methoxy-1,4-benzoquinol (DMQH2).
  Evidence for the pathway: by sequence model
Member: Ubiquinone biosynthesis O-methyltransferase, gene ubiG (Bcep1808_0959), UniProt A4JCG7, EC 2.1.1.222, 2.1.1.64
  a 3-demethylubiquinol + S-adenosyl-L-methionine = a ubiquinol + S-adenosyl-L-homocysteine + H(+) [RHEA:44380]
  a 3-(all-trans-polyprenyl)benzene-1,2-diol + S-adenosyl-L-methionine = a 2-methoxy-6-(all-trans-polyprenyl)phenol + S-adenosyl-L-homocysteine + H(+) [RHEA:31411]
  Evidence for the pathway: by sequence model
